Caption: Rational ADC combinations(A) ADC + immunotherapy. ADC-induced cell death leads to release of tumor-associated neoantigens and damage-associated molecular patterns (DAMPs) that activate dendritic cells. Dendritic cells then process and present tumor antigens to cytotoxic T cells, priming an adaptive anti-tumor immune response and synergizing with immune checkpoint inhibition to enhance efficacy.(B) ADC + TKI. TKIs can synergize with ADCs through blockade of parallel intracellular growth/survival pathways, which can inhibit compensatory resistance mechanisms. TKIs have also been shown to augment receptor internalization, increasing ADC uptake and payload delivery.(C) ADC + monoclonal antibody. ADCs synergize with monoclonal antibodies (MAbs) targeting HER2 or EGFR through enhanced receptor internalization and pathway inhibition. MAbs have been found to prevent receptor heterodimerization, increasing target receptor availability and ADC binding and internalization, while binding to alternative epitopes ensures more complete blockade of oncogenic signaling pathways.(D) ADC + PARP inhibitors. ADCs with TOP1 inhibitor payloads (e.g., DXd and SN-38) induce DNA damage by trapping TOP1 on DNA, creating single-stranded breaks that require PARP-mediated repair. PARP inhibitors block this repair pathway, leading to accumulation of DNA damage, synthetic lethality, and enhanced tumor cell death. (Created in https://BioRender.com)
Paper: Antibody-drug conjugates in breast cancer: Progress and future directions. Alexandra Bili Newman, et al. Cell Rep Med. 2026 May 19;7(5). PMC13198313, F3
Pathway figure: Rational ADC combinations(A) ADC + immunotherapy
